ANK3: innate immunity interactions
Curated in InnateDB. Organism: Homo sapiens.

RNF2 (RING1B) physically associates with ANK3 (physical association). anti bait coimmunoprecipitation, epithelial cell, prostate gland, PMID 24457600